Reaction: formate:ferricytochrome-c-553 oxidoreductase
KEGG reaction R03215

Equation:
Formate + 2 Ferricytochrome c-553 <=> CO2 + 2 Ferrocytochrome c-553 + H+

Compounds:
* CO2 (C00011, CO2)
* Formate (C00058, CH2O2)
* H+ (C00080, H)
* Ferricytochrome c-553 (C01070)
* Ferrocytochrome c-553 (C01071)

Substrate-product pairs:
* CO2 / Formate (RC02796)

Enzymes:
* formate dehydrogenase (cytochrome-c-553) (EC 1.17.2.3)

Cross-references:
* RHEA: 15192
